L-isoleucine biosynthesis in Acidithiobacillus ferrooxidans (strain ATCC 23270 / DSM 14882 / CIP 104768 / NCIMB 8455) (Ferrobacillus ferrooxidans (strain ATCC 23270))

Class: Amino-acid biosynthesis

Sub-pathway: L-isoleucine from 2-oxobutanoate
Step 2 of 4: Ketol-acid reductoisomerase (NADP(+)), gene ilvC (AFE_0747), UniProt B7J643, EC 1.1.1.86
  (2R)-2,3-dihydroxy-3-methylbutanoate + NADP(+) = (2S)-2-acetolactate + NADPH + H(+) [RHEA:22068]
  (2R,3R)-2,3-dihydroxy-3-methylpentanoate + NADP(+) = (S)-2-ethyl-2-hydroxy-3-oxobutanoate + NADPH + H(+) [RHEA:13493]
  Cofactors: Mg(2+)
  Function: Involved in the biosynthesis of branched-chain amino acids (BCAA). Catalyzes an alkyl-migration followed by a ketol-acid reduction of (S)-2-acetolactate (S2AL) to yield (R)-2,3-dihydroxy-isovalerate. In the isomerase reaction, S2AL is rearranged via a Mg-dependent methyl migration to produce 3-hydroxy-3-methyl-2-ketobutyrate (HMKB). In the reductase reaction, this 2-ketoacid undergoes a metal-dependent reduction by NADPH to yield (R)-2,3-dihydroxy-isovalerate.
  Evidence for the pathway: by sequence model
